# trans-Dec-2-enoyl-CoA
KEGG compound C05275
Also called: (2E)-Decenoyl-CoA

## Properties
Formula: C31H52N7O17P3S
Exact mass: 919.2353
Mol weight: 919.77

## Reactions
(S)-Hydroxydecanoyl-CoA <=> trans-Dec-2-enoyl-CoA + H2O (R04744, EC 4.2.1.17, 4.2.1.74)
Decanoyl-CoA + NADP+ <=> trans-Dec-2-enoyl-CoA + NADPH + H+ (R04753, EC 1.3.1.38, 1.3.1.8)
Decanoyl-CoA + FAD <=> trans-Dec-2-enoyl-CoA + FADH2 (R04754, EC 1.3.3.6, 1.3.8.7)

## Pathways
Fatty acid elongation (map00062)
Fatty acid degradation (map00071)
Metabolic pathways (map01100)
Fatty acid metabolism (map01212)

## Modules
Fatty acid elongation in mitochondria (M00085)
beta-Oxidation (M00087)

## Classification
Lipids > FA  Fatty acyls > FA07 Fatty esters > FA0705 Fatty acyl CoAs

## Cross-references
PubChem: 7662
ChEBI: 10723
LIPIDMAPS: LMFA07050391
J-GLOBAL: J2.755.219F
